Glycogen degradation in Yersinia pseudotuberculosis serotype O:1b (strain IP 31758)

Class: Glycan degradation

Member: Glycogen debranching enzyme, gene glgX (YpsIP31758_4005), UniProt A7FNX4, EC 3.2.1.196
  Hydrolysis of (1->6)-alpha-D-glucosidic linkages to branches with degrees of polymerization of three or four glucose residues in limit dextrin.
  Function: Removes maltotriose and maltotetraose chains that are attached by 1,6-alpha-linkage to the limit dextrin main chain, generating a debranched limit dextrin.
  Evidence for the pathway: by sequence model
